# ACTC1
Type: protein
Organism: Homo sapiens
Identifier: P68032
Protein name: Actin, alpha cardiac muscle 1

Curated causal relations that act on it:
YY1 (Transcriptional repressor protein YY1) represses the expression of ACTC1 by transcriptional regulation (indirect).
  Evidence (PMID 9171244; Mus musculus): Expression of YY1 inhibited cardiac alpha-actin promoter activity, whereas coexpression of Nkx-2.5 and SRF was able to partially reverse YY1 repression.